Ecgonine (cpd07744) in ModelSEED biochemistry

formula C9H15NO3, charge 0, mass 184.0; SMILES C[NH+]1C2CCC1[C@@H](C(=O)[O-])[C@@H](O)C2; InChIKey PHMBVCPLDPDESM-RLXKETGRSA-N

KEGG C10858; BiGG ecgon

Formed in:
- H2O + Methyl ecgonine <=> H+ + Methanol + Ecgonine (rxn04560, EC 3.1.1.-)
Consumed in:
- Ecgonine <=> Pseudoecgonine (rxn04561, EC 5.1.-.-)